Pathway figure: Integration of BMP, FGF and Wnt signalling at the level of Smad1 during neural induction
Paper: Recent advances in neural development. Clemens Kiecker, et al. F1000 Biol Rep. 2009;1:1. PMC3100780, F3
Text mining of the figure suggests these Homo sapiens genes: LRP6, LRP5, SMAD1

Caption: (a) Anti-BMPs (such as Chordin and Noggin) prevent BMPs from binding to their receptor complex; Smad1 remains inactive; neural identity is induced. (b) Binding of a ligand to a BMP receptor complex results in transphosphorylation of the BMP type I receptor by the BMP type II receptor and the subsequent phosphorylation of Smad1 in its carboxy-terminal MH2 domain; this activated Smad1 forms a complex with co-Smads, translocates to the nucleus and blocks neural identity. (c) Activation of the mitogen-activated protein kinase (MAPK) pathway by FGF (or by hepatocyte growth factor (HGF) or insulin-like growth factor (IGF)) signalling results in phosphorylation of Smad1 in its linker region (yellow); this phosphorylation blocks the anti-neuralizing effect of activated Smad1. (d) Phosphorylation in its linker region primes Smad1 for phosphorylation by glycogen synthase kinase 3 (GSK3); doubly phosphorylated Smad1 is then targeted for degradation in the proteasome.
